TNFRSF4
Organism: Homo sapiens

Complexes listed under this subunit:
1. TNFSF4, TNFRSF4 [PDB; PDB:2hev]
2. TNFRSF4 x2 [PDB; PDB:7yk4, PDB:8ag1, PDB:6okn]